A KEGG organism pathway
Organism: Homo sapiens (human) (Eukaryotes > Animals > Mammals > Primates)

## Interactions and regulation
* Key: -> activation, -| inhibition, => induced expression, =| repressed expression, --- binding, -+- dissociation, ..> indirect effect, -/- lost interaction, ... state change.
* PTCH1/PTCH2 -| SMO
* GPR161 -> 3',5'-Cyclic AMP
* 3',5'-Cyclic AMP -> PRKACA/PRKACB/PRKACG
* PRKACA/PRKACB/PRKACG --- CSNK1A1L group (CSNK1A1L, CSNK1A1, CSNK1D, CSNK1E, CSNK1G2, CSNK1G3, CSNK1G1, TPTEP2-CSNK1E); GSK3B
* PRKACA/PRKACB/PRKACG -> GLI1/GLI2/GLI3 (phosphorylation)
* GLI1/GLI2/GLI3 --- SUFU; KIF7
* IHH/DHH/SHH --- DISP1
* HHATL -| HHAT
* IQCE --- the complex of EFCAB7 + EVC2/EVC
* the complex of ARRB1/ARRB2 + KIF3A -> GLI1/GLI2/GLI3
* KIF3A --- ARRB1/ARRB2
* ARRB1/ARRB2 --- GPR161
* HHIP -| IHH/DHH/SHH
* IHH/DHH/SHH -> PTCH1/PTCH2; GAS1 group (GAS1, LRP2, CDON, BOC)
* PTCH1/PTCH2 --- GAS1 group
* MEGF8 -| SMO
* MGRN1 -| SMO
* MOSMO -| SMO
* EVC2/EVC --- SMO
* SMO -| PRKACA/PRKACB/PRKACG
* SMO --- ARRB1/ARRB2
* GRK2/GRK3 --- CSNK1A1L group
* GRK2/GRK3 -> SMO
* CSNK1A1L group -> SMO (phosphorylation)
* GLI1/GLI2/GLI3 =| GLI1/GLI2/GLI3; PTCH1/PTCH2; HHIP; CCND1/CCND2; BCL2
* CUL1 --- FBXW11/BTRC
* The complex of CUL1 + FBXW11/BTRC ubiquitinates GLI1/GLI2/GLI3
* SMURF1/SMURF2 ubiquitinates PTCH1/PTCH2
* The complex of CUL3 + SPOPL/SPOP ubiquitinates SUFU
* CUL3 --- SPOPL/SPOP
* The complex of SPOPL/SPOP + CUL3 ubiquitinates GLI1/GLI2/GLI3
* GLI1/GLI2/GLI3 => GLI1/GLI2/GLI3; PTCH1/PTCH2; HHIP; CCND1/CCND2; BCL2

## Genes
* TPTEP2-CSNK1E (102800317): TPTEP2-CSNK1E readthrough [K08960; EC 2.7.11.1]
* KIF3A (11127): kinesin family member 3A [K10394]
* CSNK1A1L (122011): casein kinase 1 alpha 1 like [K08957; EC 2.7.11.1]
* EVC2 (132884): EvC ciliary complex subunit 2 [K19608]
* CSNK1A1 (1452): casein kinase 1 alpha 1 [K08957; EC 2.7.11.1]
* CSNK1D (1453): casein kinase 1 delta [K08959; EC 2.7.11.1]
* CSNK1E (1454): casein kinase 1 epsilon [K08960; EC 2.7.11.1]
* CSNK1G2 (1455): casein kinase 1 gamma 2 [K08958; EC 2.7.11.1]
* CSNK1G3 (1456): casein kinase 1 gamma 3 [K08958; EC 2.7.11.1]
* GRK2 (156): G protein-coupled receptor kinase 2 [K00910; EC 2.7.11.15]
* GRK3 (157): G protein-coupled receptor kinase 3 [K00910; EC 2.7.11.15]
* MEGF8 (1954): multiple EGF like domains 8 [K23664]
* EVC (2121): EvC ciliary complex subunit 1 [K19605]
* IQCE (23288): IQ motif containing E [K24677]
* FBXW11 (23291): F-box and WD repeat domain containing 11 [K03362]
* MGRN1 (23295): mahogunin ring finger 1 [K10604; EC 2.3.2.27]
* GPR161 (23432): G protein-coupled receptor 161 [K08439]
* GAS1 (2619): growth arrest specific 1 [K06232]
* GLI1 (2735): GLI family zinc finger 1 [K16797]
* GLI2 (2736): GLI family zinc finger 2 [K16798]
* GLI3 (2737): GLI family zinc finger 3 [K06230]
* GSK3B (2932): glycogen synthase kinase 3 beta [K03083; EC 2.7.11.26]
* SPOPL (339745): speckle type BTB/POZ protein like [K10523]
* IHH (3549): Indian hedgehog signaling molecule [K11989]
* KIF7 (374654): kinesin family member 7 [K18806]
* LRP2 (4036): LDL receptor related protein 2 [K06233]
* ARRB1 (408): arrestin beta 1 [K04439]
* ARRB2 (409): arrestin beta 2 [K04439]
* DHH (50846): desert hedgehog signaling molecule [K11990]
* CDON (50937): cell adhesion associated, oncogene regulated [K20033]
* SUFU (51684): SUFU negative regulator of hedgehog signaling [K06229]
* CSNK1G1 (53944): casein kinase 1 gamma 1 [K08958; EC 2.7.11.1]
* PRKACA (5566): protein kinase cAMP-activated catalytic subunit alpha [K04345; EC 2.7.11.11]
* PRKACB (5567): protein kinase cAMP-activated catalytic subunit beta [K04345; EC 2.7.11.11]
* PRKACG (5568): protein kinase cAMP-activated catalytic subunit gamma [K04345; EC 2.7.11.11]
* HHAT (55733): hedgehog acyltransferase [K24678; EC 2.3.1.-]
* SMURF1 (57154): SMAD specific E3 ubiquitin protein ligase 1 [K04678; EC 2.3.2.26]
* PTCH1 (5727): patched 1 [K06225]
* HHATL (57467): hedgehog acyltransferase like [K24679]
* SCUBE2 (57758): signal peptide, CUB domain and EGF like domain containing 2 [K24706]
* CCND1 (595): cyclin D1 [K04503]
* BCL2 (596): BCL2 apoptosis regulator [K02161]
* HHIP (64399): hedgehog interacting protein [K06231]
* SHH (6469): sonic hedgehog signaling molecule [K11988]
* SMURF2 (64750): SMAD specific E3 ubiquitin protein ligase 2 [K04678; EC 2.3.2.26]
* SMO (6608): smoothened, frizzled class receptor [K06226]
* MOSMO (730094): modulator of smoothened [K23663]
* SPOP (8405): speckle type BTB/POZ protein [K10523]
* EFCAB7 (84455): EF-hand calcium binding domain 7 [K23852]
* CUL3 (8452): cullin 3 [K03869]
* CUL1 (8454): cullin 1 [K03347]
* DISP1 (84976): dispatched RND transporter family member 1 [K24680]
* PTCH2 (8643): patched 2 [K11101]
* CCND2 (894): cyclin D2 [K10151]
* BTRC (8945): beta-transducin repeat containing E3 ubiquitin protein ligase [K03362]
* BOC (91653): BOC cell adhesion associated, oncogene regulated [K20020]

## Compounds on the reference map, across all species
3',5'-Cyclic AMP

Name of this pathway: Hedgehog signaling pathway - Homo sapiens (human)
KEGG pathway hsa04340
Class: Environmental Information Processing > Signal transduction

The Hedgehog (Hh) signaling pathway has numerous roles in the control of cell proliferation, tissue patterning, stem cell maintenance and development. The primary cilium is an important center for transduction of the Hedgehog signal in vertebrates. In Hh's absence, the Ptch receptor localizes to the cilium, where it inhibits Smo activation. Gli proteins are phosphorylated by PKA, CKI and GSK3B and partially degraded into truncated Gli repressor form (GliR) that suppresses Hh target gene transcription in the nucleus. In Hh's presence, Ptch disappears from the cilium, and activated Smo contributes to the translocation of the protein complex Gli, Sufu, Kif7 to ciliary tip, where Gli dissociates from the negative regulator Sufu. The production of Gli activator form (GliA) occurs and the increased nuclear accumulation of GliA results in activation transcription of Hh target genes.

## Network elements
* Hedgehog signaling pathway (N00062): HH -> PTCH // SMO -> (SMO+EVC) -> (SUFU+KIF7) // GLI => (GLI1,PTCH,HHIP)
* Hedgehog signaling pathway, HH ligand secretion (N01537): HHAT -> HH -- DISP1 >> SCUBE2 -> HH(extracellular)
* Hedgehog signaling pathway, PTCH coreceptor (N01538): ((CDON,BOC),GAS1,LRP2) -> (HH+PTCH)

## Drugs
* Vismodegib (USAN/INN); Sonidegib (USAN/INN); Patidegib (USAN/INN); Patidegib hydrochloride (USAN); Glasdegib (USAN/INN); Taladegib (USAN/INN); Sonidegib phosphate (USAN); Glasdegib maleate (JAN); Umbralisib (USAN/INN); Umbralisib tosylate (USAN)

## Related pathways
* Ubiquitin mediated proteolysis

## References
* Xavier GM et al. Hedgehog receptor function during craniofacial development. Dev Biol 415:198-215 (2016) doi:10.1016/j.ydbio.2016.02.009
* Briscoe J and Therond PP. The mechanisms of Hedgehog signalling and its roles in development and disease. Nat Rev Mol Cell Biol 14:416-29 (2013) doi:10.1038/nrm3598
* Alman BA. The role of hedgehog signalling in skeletal health and disease. Nat Rev Rheumatol 11:552-60 (2015) doi:10.1038/nrrheum.2015.84
* Mooney CJ et al. Hedgehog and Resident Vascular Stem Cell Fate. Stem Cells Int 2015:468428 (2015) doi:10.1155/2015/468428
* Sasai N and Briscoe J. Primary cilia and graded Sonic Hedgehog signaling. Wiley Interdiscip Rev Dev Biol 1:753-72 (2012) doi:10.1002/wdev.43
* Heretsch P et al. Modulators of the hedgehog signaling pathway. Bioorg Med Chem 18:6613-24 (2010) doi:10.1016/j.bmc.2010.07.038
* Anderson E et al. Human limb abnormalities caused by disruption of hedgehog signaling. Trends Genet 28:364-73 (2012) doi:10.1016/j.tig.2012.03.012
* Rohatgi R and Scott MP. Cell biology. Arrestin' movement in cilia. Science 320:1726-7 (2008) doi:10.1126/science.1160448
* Yue S et al. Requirement of Smurf-mediated endocytosis of Patched1 in sonic hedgehog signal reception. Elife 3:e02555 (2014) doi:10.7554/eLife.02555
* Ok CY et al. Aberrant activation of the hedgehog signaling pathway in malignant hematological neoplasms. Am J Pathol 180:2-11 (2012) doi:10.1016/j.ajpath.2011.09.009
* Hsia EY et al. Regulation of Hedgehog signaling by ubiquitination. Front Biol (Beijing) 10:203-220 (2015) doi:10.1007/s11515-015-1343-5
* Pusapati GV et al. CRISPR Screens Uncover Genes that Regulate Target Cell Sensitivity to the Morphogen Sonic Hedgehog. Dev Cell 44:113-129.e8 (2018) doi:10.1016/j.devcel.2017.12.003
* Pusapati GV et al. EFCAB7 and IQCE regulate hedgehog signaling by tethering the EVC-EVC2 complex to the base of primary cilia. Dev Cell 28:483-96 (2014) doi:10.1016/j.devcel.2014.01.021
* Rodgers UR et al. Characterization of Hedgehog Acyltransferase Inhibitors Identifies a Small Molecule Probe for Hedgehog Signaling by Cancer Cells. ACS Chem Biol 11:3256-3262 (2016) doi:10.1021/acschembio.6b00896
